L-lysine biosynthesis via DAP pathway in Xanthobacter versatilis

Class: Amino-acid biosynthesis

Sub-pathway: LL-2,6-diaminopimelate from (S)-tetrahydrodipicolinate (succinylase route)
Step 3 of 3: Succinyl-diaminopimelate desuccinylase, gene dapE (Xaut_2093), UniProt A7IH44, EC 3.5.1.18
  N-succinyl-(2S,6S)-2,6-diaminopimelate + H2O = (2S,6S)-2,6-diaminopimelate + succinate [RHEA:22608]
  Cofactors: Zn(2+), Co(2+)
  Evidence for the pathway: by sequence model
